Bmp5, Flavin-dependent halogenase (MITE MITE0000475; uniprot UPI0003C9DACA, genpept AHA34038.1)

Organism: Pseudoalteromonas phenolica O-BC30
Cluster: pentabromopseudilin (MIBiG BGC0000890)
Cofactors: FAD, NAD
Halogenation of 4-Hydroxybenzoat in the biosynthetic pathway of pentabromopseudilin yielding various polybrominated compounds. Bmp5 is homologous to single-component flavin-dependent oxygenases but requires no auxiliary flavin-reductase.

Reaction 1: decarboxylation, halogenation. Decarboxylation and iterative bromination of 4-Hydroxybenzoat. 
  O=C(O)c1ccc(O)cc1 => Oc1ccc(Br)cc1Br (Brominates 4-Hydroxybenzoat to 2,4-dibromophenol ) [intermediate]
  reaction SMARTS: [#6:1]1:[#6:6](-[#6](-[#8])=[#8]):[#6:5]:[#6:4]:[#6:3](-[#8:10]):[#6:2]:1>>[#6:1]1:[#6:6](-Br):[#6:5]:[#6:4](-Br):[#6:3](-[#8:10]):[#6:2]:1
  Rhea 56348, EC 1.14.19.55
  evidence: Heterologous expression, In vitro assay, Knock-out studies; doi:10.1038/nchembio.1564
Reaction 2: decarboxylation, halogenation. Decarboxylation and iterative bromination of 4-Hydroxybenzoat. 
  O=C(O)c1ccc(O)cc1 => Oc1c(Br)cc(Br)cc1Br (Brominates 4-Hydroxybenzoat to 2,4,6-tribromophenol) [intermediate]
  reaction SMARTS: [#6:1]1:[#6:6](-[#6](-[#8])=[#8]):[#6:5]:[#6:4]:[#6:3](-[#8:10]):[#6:2]:1>>[#6:1]1:[#6:6](-Br):[#6:5]:[#6:4](-Br):[#6:3](-[#8:10]):[#6:2]:1-Br
  evidence: Heterologous expression, In vitro assay, Knock-out studies; doi:10.1038/nchembio.1564.

References: doi:10.1038/nchembio.1564